Fat storage-inducing transmembrane proteins: beyond mediating lipid droplet formation
Fat storage-inducing transmembrane proteins: beyond mediating lipid droplet formation. Gaiping Wang, et al. Cell Mol Biol Lett. 2022;27:98. PMC9644577, F2

Schematic model of FITM expression regulation and their functions primarily in the formation and budding of LDs (modified mainly according to references [, , , ]). The expression of FITM1 can be upregulated by MyoD1, PPARα, and PGC-1α, while MyoD1 is activated by the Hippo signaling pathway. The expression of FITM2 is increased by PPARα, and decreased by Zfp69. The overexpression of FITM2 leads to the inhibition of the Wnt/β-catenin pathway and stimulates caveolae formation by regulating the expression of caveolin-1. The process of de novo LD biosynthesis is divided into three major steps: A Neutral lipid synthesis and nucleation; B Budding; C Expansion. During this process, FITM2 might help to concentrate TAG between the leaflets of the endoplasmic reticulum, and then promote the formation of an oil lens structure, which is the characteristic of the nucleation step. In addition, FITM2 maybe participate in reducing the DAG level in the cytoplasmic leaflets, and then facilitate the budding of lipid droplets. Furthermore, FITM2 could bind to cytoskeletal protein Septin7 and interact with ER tubule-forming proteins Rtn4 and REEP5 during nascent LD formation. PGC-1α peroxisome proliferator-activated receptor-gamma coactivator 1 alpha, PPARα peroxisome proliferator activated receptor alpha, MyoD1 myogenic differentiation 1, TAGs triacylglycerols, DAGs diacylglycerols, SEs sterol esters, PA phosphatidic acid

Candidate Homo sapiens genes, from OCR of the figure and alias matching: APC, CTNNB1, FITM2
Candidate Mus musculus genes, from OCR of the figure and alias matching: te, Apc, Ctnnb1, Fitm2
